Reaction: AH2 (MNXM1102421) + fumarate (MNXM737340) = succinate (MNXM25) + A (MNXM35)
Not balanced or not checked.

The same reaction in each source database:
- ModelSEED: Succinate + A = Fumarate + AH2

Names: succinate:acceptor oxidoreductase; R00412
EC numbers: 1.3.99.1 (Deleted entry)
Source identifiers: ModelSEED rxn05836
MetaNetX MNXR189401
